SynGO synapse annotation of Sema3f
GO-CAM causal activity model. Organism: Mus musculus.
Rationale: Fig.6: "NrCAM regulates Sema3F-induced spine retraction of cortical neurons" Fig.7: "Sema3F and NrCAM genetically interact to regulate spine density". Experimental description: - "Sema3F-null mutant mice (Sahay et al., 2003) from Dr. Alex Kolodkin (Howard Hughes Medical Institute, HHMI; Johns Hopkins University) w..." - Speceis of Sema3F-Fc was most llikely mouse: "Fc fragment of human IgG was from Abcam and Sema3F-Fc fusion protein was from R&D Systems." --> https://www.rndsystems.com/products/recombinant-mouse-semaphorin-3f-fc-chimera-truncated-cf_3237-s3
Gene products: Sema3f

Annotated activities:
1. activity of Sema3f [confocal microscopy, electron microscopy, immunodetection assay, knockout, patch-clamp recording: PMID 25143608]
   part of: regulation of postsynapse organization (occurs in glutamatergic synapse (part of cerebral cortex)) [PMID 25143608]